Reaction: Succinate + Ubiquinone-1 <-> Fumarate + Ubiquinol (SABIO-RK)

Plasmodium yoelii yoelii: succinate dehydrogenase (ubiquinone) (EC 1.3.5.1).
  Ubiquinone-1 + Succinate => Ubiquinol + Fumarate; rate law Michaelis-Menten; pH 8, 25 °C; Vmax 5.05e-08 ± 2e-09 katal g^-1, concentration(Succinate) 0.01 M, concentration(Ubiquinone-1) 0 to 1e-05 M, Km(Ubiquinone-1) 1.61e-06 ± 2e-07 M